ticket review #2204
GO-CAM causal activity model. Organism: Danio rerio.
Gene products: fgf16, gja1b, hoxb8a, mif, mob1a, ppdpfa, sox2

Activities in causal order:
1. activity of fgf16 [mutant phenotype: PMID 16815307]
   is causally upstream of or within step 2 (cell population proliferation) [mutant phenotype: PMID 16815307]

2. cell population proliferation
   occurs in: fin bud [PMID 16815307]

3. activity of mif [mutant phenotype: PMID 18068224]
   is causally upstream of or within step 4 (cell population proliferation) [mutant phenotype: PMID 18068224]

4. cell population proliferation
   occurs in: ciliary marginal zone [PMID 18068224]

5. activity of gja1b [mutant phenotype: PMID 18406403]
   is causally upstream of or within step 6 (cell population proliferation) [mutant phenotype: PMID 18406403]

6. cell population proliferation
   part of: fin regeneration [PMID 18406403]

7. activity of ppdpfa [mutant phenotype: PMID 19067490]
   is causally upstream of or within step 8 (cell population proliferation) [mutant phenotype: PMID 19067490]

8. cell population proliferation
   occurs in: exocrine pancreas [PMID 19067490]

9. activity of mob1a [mutant phenotype: PMID 19247963]
   is causally upstream of or within step 10 (cell population proliferation) [mutant phenotype: PMID 19247963]

10. cell population proliferation
   part of: developmental growth [PMID 19247963]

11. activity of hoxb8a [mutant phenotype: PMID 24082091]
   is causally upstream of or within step 12 (cell population proliferation) [mutant phenotype: PMID 24082091]

12. cell population proliferation
   occurs in: lateral line primordium [PMID 24082091]

13. activity of sox2 [mutant phenotype: PMID 25150399]
   is causally upstream of or within step 14 (cell population proliferation) [mutant phenotype: PMID 25150399]

14. cell population proliferation
   occurs in: ependymal cell [PMID 25150399]
Other statements:
- cell population proliferation
- ependymal cell
- exocrine pancreas
- fin regeneration
- gja1b
- molecular_function
- ppdpfa
- sox2